Occurrence, (Micro)vascular dysfunction
Key event 2096, AOP-Wiki

Level of organisation: Tissue
Organ: vascular system
Component: object blood vessel endothelial cell (CL:0000071), action functional change
Component: object pericyte cell (CL:0000669), action functional change
Component: object smooth muscle cell (CL:0000192), action functional change
Component: process intercellular transport (GO:0010496), action disrupted
Upstream events: Dysregulation, ACE2 expression and activity

Part of:
- Viral spike protein interaction with ACE2 leads to microvascular dysfunction, via ACE2 dysregulation (AOP 385, as key event)

How it works:
The description of this KE aims to facilitate incorporation of evidence for distinct but relevant molecular level events influencing individual molecules and cells, but also important interactions driving higher (tissue/organ) organisational level events.
The complexity of the current KE description is driven by: the level of biological organisation that it aims to cover, and the increasing availability and complexity of the measurement methods that aim to address it, also reflected in the evidence available for the converging KER2831. The challenges with complex KEs and their representations have been discussed (10.14573/altex.2112161, 10.1093/toxres/tfaa099). Re-organisation into sub-KE may be possible as the data organisation and visualisation methods are enhanced in the AOP Wiki and also as evidence form new assays grows, providing greater resolution of the mechanistic aspects of microvascular dysfunction.
Microvasculature (MV) is the tissue system/organ of vessels (capillaries, arterioles and venules), which enable delivery and exchange of gases (O2, CO2), nutrients, metabolites and circulating immune cells, within all organs of the body. Thus proper function of the MV is essential for adequate response to changes in metabolic demand and blood flow to the organs.
Functional response of the microvasculature to normal physiologically changing or stressed tissue/organ environment is mediated by its specific cellular and molecular structure consisting of a variety of cell types intimately linked to the tissue environment.
Exsosome-mediated communication between different cell types within the vasculature is increasingly recognised as key aspect of (mycro)vascular function, while interference/perturbations of this intercellular communication emerges as an important factor driving dysfunction and potential target for therapy [10.1186/s12964-022-00949-6; 10.1007/s12012-021-09700-y; 10.3389/fcvm.2022.912358; 10.3389/fcell.2019.00353; 10.1016/j.bbadis.2020.165833].
Depending on the tissue/organ type there may be subtle molecular differences but the general cellular outline of the MV can be illustrated as in Figure 1 include:
Endothelium: inner lining monolayer of closely juxtaposed squamous endothelial cells (ECs). The quiescent or non-proliferating endothelium has an active role in maintaining vascular homeostasis by receiving and generating diverse biochemical (autocrine, paracrine, and endocrine) and mechanical signals (Ricard et al., 2021-10.1038/s41569-021-00517-4).
One of the most commonly used surface markers for identification/sorting/enriching viable quiescent ECs is the CD31 in combination with the absence and/or presence of surface markers specific for other cells or for specific activation, dysfunction or differentiation state of the ECs (Goncharov 2017 - 10.1155/2017/9759735 Rakocevic 2017 - . 10.1016/j.yexmp.2017.02.005). A convenient list of specific endothelial cell markers and reagents for their identification can be found here together with some basic background information on each marker.
Dysregulated communication between ECs and other vascular cell types is associated with vascular dysfunction and pathological vascular remodelling in various pathological conditions (Rajendran et al., 2013 - 10.7150/ijbs.7502; Méndez-Barbero et al., 2021- 10.3390/ijms22147284). Rajendran et al 2013 - 10.7150/ijbs.7502, provides a good comparison of healthy and dysfunctional vasculature based on the biochemical products of (mainly) ECs including: nitric oxide (NO), prostacyclin (PGI2), reactive oxygen species (ROS), uric acid, plasminogen activator inhibitor 1 (PAI-1), von Willebrand factor (vWF), P-selectin. soluble vascular cell adhesion molecule (sVCAM.), soluble intercellular adhesion molecule (sICAM), E-selectin, C-reactive protein (CRP), tumor necrosis factor alpha (TNF-α), interleukin-6 (IL-6). Under some stress conditions (e.g. infections, cell aging and damage) vascular dysfunction can be triggered by specific interaction of the vascular components and the innate immune surveillance complement system (10.1038/nrneph.2016.70; 10.1111/cei.12952; Immunobiology: The Immune System in Health and Disease. 5th edition; 10.2340/00015555761316). Dysfunction triggered by complement activation is particularly relevant for infectious stressors initiating adoptive immunity as part of its normal host response (e.g. viruses) [10.1016/j.virol.2010.12.045; 10.3389/fimmu.2020.01450].
Given the dynamic responses of ECs to environmental signals, including these from the intimately connected perivascular cells, test systems based on ECs require careful phenotypic characterisation.
ECs structure and function exhibit significant tissue specificity. Single­cell RNA­seq atlas of mouse endothelial cells isolated from different tissues by flow cytometry without the cell culture step, identified transcriptomic signatures of quiescent ECs and found that: arterial and venous endothelial cells from a specific tissue clustered together, showing that vascular endothelial cell heterogeneity comes mainly from tissue specificity rather than arterial, capillary or venous identity (Kalucka 2020 - 10.1016/j.cell.2020.01.015). Moreover, capillary endothelial cells that are involved in gas, ion, metabolite and hormone exchange between the blood and tissues have the highest heterogeneity among tissues (Kalucka 2020 - 10.1016/j.cell.2020.01.015). Similar results (i.e. tissue specificity) have been reported after re-analysis of independently generated single cells sequencing data Paik 2020 - 10.1161/CIRCULATIONAHA.119.041433)
Comprehensive vasculature atlas from human tissues is not available but re-analysis of scRNAseq data from control human lung cohorts has been performed (Schupp 2021 - 10.1161/CIRCULATIONAHA.120.052318). The analysis identified that broad EC categories and conserved marker genes similar to those identified the mice data (Schupp 2021 - 10.1161/CIRCULATIONAHA.120.052318; Kalucka 2020 - 10.1016/j.cell.2020.01.015).
Intercellular communication of the endothelial with the other cells of the MV appears to be an important determinant of MV (dys)function (10.1016/j.bbadis.2020.165833; 10.1007/s12012-021-09700-y; 10.1038/ncomms9024; 10.1038/s41598-018-34357-z; 10.1021/acs.molpharmaceut.8b00765). EC derived exosomes contain some unique endothelial markers, including VE-cadherin, E-selectin, P-selectin, PECAM, ICAM-1, MCAM, endoglin, and ACE. In addition, they also contain various miRNAs [10.1016/j.bbadis.2020.165833; 10.3389/fmolb.2020.619697].. All of these molecules have biological functions in both normal endothelial physiology and pathogenesis.
Glicocalix, on the lumen side the MV, generated by the endothelium is composed of a negatively charged network of GAGs and proteoglycans. It modulates interactions between the vasuclature wall and blood cell. Glicocalix represents a binding site for crucial anticoagulant mediators such as heparin cofactor II, antithrombin III, thrombomodulin and tissue factor pathway inhibitor (TFPI). [Yilmaz 2019 - 10.1093/ckj/sfz042],
Basement membrane represents the layer of complex extracellular matrix (ECM) proteins (20–200 nm) on the tissue side the endothelium. It provides a mechanical support and divide tissues into compartments, but also influence cellular behaviour Vascular basement membrane is a three-dimensional network of proteins from four major glycoprotein families: laminins, collagen IV isoforms, nidogens, and heparan sulfate proteoglycans (HSPG). Additionally, many other proteins are differentially expressed in the vascular basement membrane depending on the developmental and physiological state of the vasculature. These include insoluble fibronectin, fibulin 1 and 2, collagen type XVIII, thrombospondins 1, and SPARC (secreted protein acidic and rich in cysteine) (Thomsen 2017 - 10.1177/0271678X17722436, and references therein). The ECM is generated by ECs and pericytes (Thomsen 2017 - 10.1177/0271678X17722436, and references therein).
Pericytes are perivascular, mural cells that have intimate contact with the endothelial cells and together support important functions such as maintaining the physical and functional integrity of the Blood Brain Barer (BBB), regulating capillary diameter, cerebral blood flow and maintaining extracellular matrix protein levels. Their identity, ontogeny, and progeny is not characterised as well as that of endothelial cells. They express multiple markers and their origin differs by tissue, which makes their identification and understanding of their function difficult (Armulik 2011 - 10.1016/j.devcel.2011.07.001).
A recent scRNAsec analysis of microfluidic droplets of mouse tissues confirm that two previously known perycite and conserved markers (Cspg4 or Pdgfrb) are co-expressed in the mural cell clusterdefined as perycites from lung, heart, kidney, and bladder (Beek 2022 -10.3389/fcvm.2022.876591). Other potential tissue specific markers were also identified in this study.
Pericytes also have the potential to give rise to different tissues in vitro but this is not clear in vivo. (Yamazaki 2018 - 10.3389/fcvm.2018.00078).
Vascular smooth muscle cells [VSMC] surround the endothelium, pericytes and basal membrane in larger vessels. They contain contractile filaments and maintain vascular tone in response to (endocrine?, paracrine? autocrine?) action of vasoactive mediators and neurotransmitters (e.g. Angiotenisn II, Angiotensin 1-7, Endothelins, NO, epinephrine and norepinephrine) via their receptors or effectors e.g AGTR1, MasR, endothein receptor A and B or guanylate cyclase, and adrenoceptors, respectively.
Under different stress condition (persistant stretch, injury, inflammatory cytokines and excess oxidized lipids) and also during normal development, VSMC can undergo phenotypic switching or remodelling from a contractile to synthetic or proliferative phenotype wich involves a partial down regulation of the proteins that activate the contractile apparatus in favour of the synthetic and proliferative cellular machinery [10.5772/intechopen.77115; 10.1152/physrev.00041.2003].
Proliferative smooth muscle cells have an attenuated response to vasoconstrictors and vasodilators, probably due to the down regulation of the contractile apparatus and certain elements of the subcellular signalling machinery that is involved in vasoconstriction. Notably, many of the vasoactive modulators (e.g. angiotensin II endothelin and noradrenaline) also function to promote smooth muscle proliferation. Chronically elevated levels platelet derived growth factor (PDGF), for example, generated from unstable thrombus, can also contribute to proliferative vascular disorders. On the other hand, nitric oxide, limits smooth muscle hyperplasia and hypertrophy. ACE2, Angotenisn 1-7 and Mas receptor also appear to play important role in the modulation of the prliferative phenotypic switching of VSMC [10.1155/2012/121740; 10.1161/HYPERTENSIONAHA.114.03388; 10.1042/BSR20192012; 10.26355/eurrev_202004_20867].
Similar to the endothelial cells, VSMCs produce exosomes containing components of the Extracellular Matrix (ECM) such as collagens, proteoglycans, hyaluronan and laminin as well as matrix metalloproteinases (MMPs) and tissue inhibitors of matrix metalloproteases (TIMPs) which are particularly important for repair and remodelling of growing or damaged vessels. miRNAs released from VSMC also , are increasingly recognised as intercellular signalling molecules important for MV (dys)function [10.1186/s12964-022-00949-6; 10.1016/j.ymthe.2017.03.031]
Progenitor cells - [to complete]
Fig. 1: Cellular structure of small vasculature from Jin et al. 2020
MV is a dynamic organ and proper cellular differentiation, renewal and intercellular interactions mediated by various signalling molecules govern its functional and structural integrity. These interactions also govern the return to homeostasis under some stress conditions, restoring basal structure/function of the vasculature and ultimately well oxygenated tissue/organ.
In addition to the markers for specific MV cell lineage, other more ubiquitously expressed proteins (such as angiotensin converting enzyme 2 – ACE2) may, under some circumstances, represent markers for differentiation state or (dys)function of the MV at cellular or tissue level. For example, ACE2 expression in HBMEC & HUVEC perfusion culture is stimulated by flow (HBMEC < HUVEC) (qRT-PCR); also it is increased by flow intensity and vessel shape in the MCA 3D model of stenosis (immunostaining cells) [10.1161/STROKEAHA.120.032764]. Given that ACE2 is implicated as the main receptor for viral entry of SARS-CoV2 associated with COVID19 disease, the level and the dynamics of ACE2 expression is likely to be important for driving COVID19-associated vascular dysfunctions. Notably, in mature human tissues, ACE2 is not expressed at significant levels in the vascular compared to other cells evaluated (Human Protein Atlas version 22.0). Within the human vascular tissue it appears that expression in smooth muscle cells is significantly higher than that in endothelial cells and comparable to that in fibroblasts (Human Protein Atlas version 22 – single cell type-vascular). Pericytes are not specifically identified in this project.
Excessive disruption of the structural integrity of the MV or interference with the normal balanced function of molecular mediators leads to inability of the MV to maintain homeostasis i.e. (micro)vascular dysfunction.

How it is measured or detected:
MV dysfunction can be evaluated and/or quantified by:
• Macroscopic and microscopic observations of the structural integrity of the structure of the MV (basic histochemical staining or immunostaining for specific cellular markers) [e.g. PMID 17974127; 10.1101/2020.08.19.251249; 10.1016/S2352-3026(20)30216-7, 10.1007/s00428-020-02886-6; 10.1038/s41379-021-00793-y; 10.1161/CIRCRESAHA.120.317447; 10.3390/diagnostics10080575; 10.1002/path.5549]
• Evaluation of the functional integrity of the barrier: Electric Cell-Substrate Impedance Sensing (ECIS), trans-endothelial electrical resistance (TEER), FITC-dextran permeability assays [e.g. [10.1016/j.nbd.2020.105131; 10.1152/ajplung.00223.2021; 10.3389/fcvm.2021.687783]
• Differential expression of surface adhesion molecules (eg. ICAM-1, VCAM-1) by FACS-SCAN assay [e.g. 10.1186/s13054-021-03631-4] or Western blotting [e.g. 110.3389/fcvm.2021.687783]
• Differential expression of pro-inflammatory and or anti-inflammatory cytokines by various RNA measurement assays, various immune based assays using specific antibodies) [10.1016/j.nbd.2020.105131; 10.1161/STROKEAHA.120.032764; 10.1172/JCI148635], including proteomic approaches [10.1172/JCI148635]
• Differential expression of matrix metalloproteinases (e.g. MMP2, MMP3, MMP9, MMP12) by various RNA measurement assays or various immune based assays using specific antibodies or fluorescent tags) [e.g [10.1016/j.nbd.2020.105131]
• Differential expression of coagulation and/or fibrinolytic factors (e.g. plasminogen activator inhibitor 1(PAI-1), plasminogen activator (tPA), urokinase (uPA)) by various RNA measurement assays, various immune based assays using specific antibodies, or various assays for their specific enzymatic activity. [e.g. [10.1165/rcmb.2020-0544OC] including proteomic approaches [10.1172/JCI148635]
• Detection of tissue/cell stress markers: (e.g. reactive oxygen species (ROS); prostaglandins (PG); vasoactive peptides, such as angiotensin II (Ang II), angiotensin (1-7) (Ang 1-7) or activity of their receptors
• Detection of contractile factors, including endothelin (ET), thromboxane A2 (TXA2)
• Analysis and quantification of exosomal markers